# Blood coagulation
Organism: Homo sapiens
Source: UniProt keyword, keyword

Members (47):
1. ADAMTS13, ANXA5, ANXA8, CPB2, ENPP4, F10, F11, F12, F13A1, F13B, F2, F2R, F2RL2, F2RL3, F3, F5, F7, F8, F9, FGA, FGB, FGG, GP1BA, GP1BB, GP5, GP6, GP9, HRG, KLKB1, KNG1, P2RY1, P2RY12, PLAU, PLG, PROC, PROCR, PROS1, PROZ, SERPINA1, SERPINA10, SERPINC1, SERPIND1, SERPING1, TFPI, TFPI2, THBD, VWF